CMR2 (SGD:S000005619)
Organism: Saccharomyces cerevisiae S288C
Type: Gene Ontology causal activity model

Annotated activities:
- CMR2 has no recorded molecular function [GO_REF:0000015]
Other statements:
- CMR2 (located in cellular bud neck) [PMID 26928762]
- CMR2 (located in cytosol) [PMID 26928762]